N(6)-benzoyl-cyclic AMP
Homo sapiens, Comparative Toxicogenomics Database, MeSH C050086

N(6)-benzoyl-cyclic AMP results in decreased expression of mRNA:
- ACTA2 (PMID 21603974)

N(6)-benzoyl-cyclic AMP results in decreased expression of protein:
- ACTA2 (PMID 21603974)

N(6)-benzoyl-cyclic AMP results in increased phosphorylation of protein:
- VASP (PMID 22363678)

Interactions in context:
- 8-(4-chloro-phenylthio)-2'-O-methyladenosine-3'-5'-cyclic monophosphate promotes the reaction [N(6)-benzoyl-cyclic AMP results in decreased expression of ACTA2 mRNA] (PMID 21603974)
- 8-(4-chloro-phenylthio)-2'-O-methyladenosine-3'-5'-cyclic monophosphate promotes the reaction [N(6)-benzoyl-cyclic AMP results in decreased expression of ACTA2 protein] (PMID 21603974)
- N(6)-benzoyl-cyclic AMP promotes the reaction [8-(4-chloro-phenylthio)-2'-O-methyladenosine-3'-5'-cyclic monophosphate results in decreased expression of ACTA2 mRNA] (PMID 21603974)
- N(6)-benzoyl-cyclic AMP promotes the reaction [8-(4-chloro-phenylthio)-2'-O-methyladenosine-3'-5'-cyclic monophosphate results in decreased expression of ACTA2 protein] (PMID 21603974)
- N(6)-benzoyl-cyclic AMP promotes the reaction [Cycloheximide results in increased expression of ADRB2 mRNA] (PMID 24705868)
- [8-bromoadenosine-3',5'-cyclic monophosphorothioate co-treated with adenosine-3',5'-cyclic phosphorothioate] inhibits the reaction [N(6)-benzoyl-cyclic AMP inhibits the reaction [Tobacco Smoke Pollution analog results in increased secretion of CXCL8 protein]] (PMID 22363678)
- N-(2-(4-bromocinnamylamino)ethyl)-5-isoquinolinesulfonamide inhibits the reaction [N(6)-benzoyl-cyclic AMP inhibits the reaction [Tobacco Smoke Pollution analog results in increased secretion of CXCL8 protein]] (PMID 22363678)
- N(6)-benzoyl-cyclic AMP inhibits the reaction [Tobacco Smoke Pollution analog results in increased expression of CXCL8 mRNA] (PMID 22363678)
- N(6)-benzoyl-cyclic AMP inhibits the reaction [Tobacco Smoke Pollution analog results in increased secretion of CXCL8 protein] (PMID 22363678)
- N(6)-benzoyl-cyclic AMP inhibits the reaction [Tobacco Smoke Pollution analog results in increased phosphorylation of MAPK1 protein] (PMID 22363678)
- N(6)-benzoyl-cyclic AMP inhibits the reaction [Tobacco Smoke Pollution analog results in increased phosphorylation of MAPK3 protein] (PMID 22363678)
- N-(2-(4-bromocinnamylamino)ethyl)-5-isoquinolinesulfonamide inhibits the reaction [N(6)-benzoyl-cyclic AMP results in increased phosphorylation of VASP protein] (PMID 22363678)
